Sorafenib (part 4 of 4)
Homo sapiens, Comparative Toxicogenomics Database, MeSH D000077157

- Sorafenib results in decreased cell population proliferation, in Tumor Cells, Cultured (PMID 19810100)
- Sorafenib results in decreased cell population proliferation, in Lung, Fibroblasts (PMID 20579391)
- Sorafenib results in decreased cell population proliferation, in Hep G2 Cells (PMID 21504204, 26409325, 37103074)
- [Sorafenib results in increased susceptibility to desloratadine] which results in decreased cell population proliferation, in Hep G2 Cells (PMID 36617552)
- [Sorafenib results in increased susceptibility to desloratadine] which results in decreased cell population proliferation, in Hepatocytes, Cell Line, Tumor (PMID 36617552)
- [2-(1'H-indole-3'-carbonyl)thiazole-4-carboxylic acid methyl ester co-treated with Sorafenib] results in decreased cellular metabolic process, in Hep G2 Cells (PMID 35124147)
- [27-hydroxycholesterol results in decreased susceptibility to Sorafenib] inhibits the reaction [Sorafenib results in decreased cellular metabolic process], in Hep G2 Cells (PMID 33880675)
- ATG7 protein affects the reaction [Sorafenib results in decreased cellular metabolic process], in Liver, Cell Line, Tumor (PMID 21858812)
- [beta-Naphthoflavone co-treated with Sorafenib] results in decreased cellular metabolic process, in Hep G2 Cells (PMID 35124147)
- [CYP3A5 protein polymorphism affects the metabolism of Sorafenib] which affects cellular metabolic process, in Hep G2 Cells (PMID 35099304)
- [desloratadine results in increased susceptibility to Sorafenib] which results in decreased cellular metabolic process, in Hep G2 Cells (PMID 36617552)
- [desloratadine results in increased susceptibility to Sorafenib] which results in decreased cellular metabolic process, in Hepatocytes, Cell Line, Tumor (PMID 36617552)
- eupatilin promotes the reaction [Sorafenib results in decreased cellular metabolic process], in Hep G2 Cells (PMID 36870413)
- HOXD10 protein affects the reaction [[Sorafenib co-treated with Ropivacaine] results in decreased cellular metabolic process], in Hep G2 Cells (PMID 38197552)
- HOXD10 protein affects the reaction [[Sorafenib co-treated with Ropivacaine] results in decreased cellular metabolic process], in Hepatocytes, Cell Line, Tumor (PMID 38197552)
- HPCAL1 protein inhibits the reaction [Sorafenib results in decreased cellular metabolic process], in Hep G2 Cells (PMID 36617552)
- HPCAL1 protein inhibits the reaction [Sorafenib results in decreased cellular metabolic process], in Hepatocytes, Cell Line, Tumor (PMID 36617552)
- HSPA9 protein affects the reaction [[27-hydroxycholesterol results in decreased susceptibility to Sorafenib] inhibits the reaction [Sorafenib results in decreased cellular metabolic process]], in Hep G2 Cells (PMID 33880675)
- liproxstatin-1 inhibits the reaction [Sorafenib results in decreased cellular metabolic process], in Tongue, Cell Line, Tumor (PMID 40009568)
- Loratadine promotes the reaction [Raloxifene Hydrochloride promotes the reaction [Sorafenib results in decreased cellular metabolic process]], in Hepatocytes, Cell Line, Tumor (PMID 37103074)
- Loratadine promotes the reaction [Raloxifene Hydrochloride promotes the reaction [Sorafenib results in decreased cellular metabolic process]], in Hep G2 Cells (PMID 37103074)
- Loratadine promotes the reaction [Sorafenib promotes the reaction [Raloxifene Hydrochloride results in decreased cellular metabolic process]], in Hepatocytes, Cell Line, Tumor (PMID 37103074)
- Loratadine promotes the reaction [Sorafenib promotes the reaction [Raloxifene Hydrochloride results in decreased cellular metabolic process]], in Hep G2 Cells (PMID 37103074)
- Loratadine promotes the reaction [Sorafenib results in decreased cellular metabolic process], in Hepatocytes, Cell Line, Tumor (PMID 37103074)
- Loratadine promotes the reaction [Sorafenib results in decreased cellular metabolic process], in Hep G2 Cells (PMID 37103074)
- Methionine promotes the reaction [Sorafenib results in decreased cellular metabolic process], in Hep G2 Cells (PMID 38367245)
- MIR224 inhibits the reaction [[Sorafenib co-treated with Ropivacaine] results in decreased cellular metabolic process], in Hep G2 Cells (PMID 38197552)
- MIR224 inhibits the reaction [[Sorafenib co-treated with Ropivacaine] results in decreased cellular metabolic process], in Hepatocytes, Cell Line, Tumor (PMID 38197552)
- MIR600 promotes the reaction [Sorafenib results in decreased cellular metabolic process], in MCF-7 Cells (PMID 38229326)
- MIR600 promotes the reaction [Sorafenib results in decreased cellular metabolic process], in Breast, Cell Line, Tumor (PMID 38229326)
- MIR93 inhibits the reaction [Sorafenib results in decreased cellular metabolic process], in Hep G2 Cells (PMID 38375688)
- MIR93 inhibits the reaction [Sorafenib results in decreased cellular metabolic process], in Hepatocytes, Cell Line, Tumor (PMID 38375688)
- NMT1 protein inhibits the reaction [Sorafenib results in decreased cellular metabolic process], in Hep G2 Cells (PMID 36617552)
- NMT1 protein inhibits the reaction [Sorafenib results in decreased cellular metabolic process], in Hepatocytes, Cell Line, Tumor (PMID 36617552)
- nobiletin promotes the reaction [Sorafenib results in decreased cellular metabolic process], in Hep G2 Cells (PMID 36870413)
- [NVP-BKM120 co-treated with Sorafenib] results in decreased cellular metabolic process, in Pancreas, Cell Line, Tumor (PMID 36139627)
- Quercetin promotes the reaction [Sorafenib results in decreased cellular metabolic process], in Hep G2 Cells (PMID 36870413)
- Raloxifene Hydrochloride promotes the reaction [Loratadine promotes the reaction [Sorafenib results in decreased cellular metabolic process]], in Hepatocytes, Cell Line, Tumor (PMID 37103074)
- Raloxifene Hydrochloride promotes the reaction [Loratadine promotes the reaction [Sorafenib results in decreased cellular metabolic process]], in Hep G2 Cells (PMID 37103074)
- Raloxifene Hydrochloride promotes the reaction [Sorafenib promotes the reaction [Loratadine results in decreased cellular metabolic process]], in Hepatocytes, Cell Line, Tumor (PMID 37103074)
- Raloxifene Hydrochloride promotes the reaction [Sorafenib promotes the reaction [Loratadine results in decreased cellular metabolic process]], in Hep G2 Cells (PMID 37103074)
- Raloxifene Hydrochloride promotes the reaction [Sorafenib results in decreased cellular metabolic process], in Hepatocytes, Cell Line, Tumor (PMID 37103074)
- Raloxifene Hydrochloride promotes the reaction [Sorafenib results in decreased cellular metabolic process], in Hep G2 Cells (PMID 37103074)
- sinensetin promotes the reaction [Sorafenib results in decreased cellular metabolic process], in Hep G2 Cells (PMID 36870413)
- [Sorafenib co-treated with Ropivacaine] results in decreased cellular metabolic process, in Hep G2 Cells (PMID 38197552)
- [Sorafenib co-treated with Ropivacaine] results in decreased cellular metabolic process, in Hepatocytes, Cell Line, Tumor (PMID 38197552)
- Sorafenib inhibits the reaction [Chloroquine results in increased cellular metabolic process], in Liver, Cell Line, Tumor (PMID 21858812)
- Sorafenib promotes the reaction [arsenic disulfide results in decreased cellular metabolic process], in Lung, Cell Line, Tumor (PMID 36321791)
- Sorafenib promotes the reaction [Loratadine promotes the reaction [Raloxifene Hydrochloride results in decreased cellular metabolic process]], in Hepatocytes, Cell Line, Tumor (PMID 37103074)
- Sorafenib promotes the reaction [Loratadine promotes the reaction [Raloxifene Hydrochloride results in decreased cellular metabolic process]], in Hep G2 Cells (PMID 37103074)
- Sorafenib promotes the reaction [Loratadine results in decreased cellular metabolic process], in Hepatocytes, Cell Line, Tumor (PMID 37103074)
- Sorafenib promotes the reaction [Loratadine results in decreased cellular metabolic process], in Hep G2 Cells (PMID 37103074)
- Sorafenib promotes the reaction [Raloxifene Hydrochloride promotes the reaction [Loratadine results in decreased cellular metabolic process]], in Hepatocytes, Cell Line, Tumor (PMID 37103074)
- Sorafenib promotes the reaction [Raloxifene Hydrochloride promotes the reaction [Loratadine results in decreased cellular metabolic process]], in Hep G2 Cells (PMID 37103074)
- Sorafenib promotes the reaction [Raloxifene Hydrochloride results in decreased cellular metabolic process], in Hepatocytes, Cell Line, Tumor (PMID 37103074)
- Sorafenib promotes the reaction [Raloxifene Hydrochloride results in decreased cellular metabolic process], in Hep G2 Cells (PMID 37103074)
- Sorafenib results in decreased cellular metabolic process, in Liver, Cell Line, Tumor (PMID 21858812)
- Sorafenib results in decreased cellular metabolic process, in Human Umbilical Vein Endothelial Cells (PMID 33503445)
- Sorafenib results in decreased cellular metabolic process, in Hep G2 Cells (PMID 33880675, 35124147, 36617552)
- Sorafenib results in decreased cellular metabolic process, in Hepatocytes, Cell Line, Tumor (PMID 36617552, 37103074, 38197552)
- Sorafenib results in decreased cellular metabolic process, in Lung, Cell Line, Tumor (PMID 36321791)
- Sorafenib results in decreased cellular metabolic process, in MCF-7 Cells (PMID 38229326)
- Sorafenib results in decreased cellular metabolic process, in Breast, Cell Line, Tumor (PMID 38229326)
- Sorafenib results in decreased cellular metabolic process, in Tongue, Cell Line, Tumor (PMID 40009568)
- [Sorafenib results in increased susceptibility to desloratadine] which results in decreased cellular metabolic process, in Hep G2 Cells (PMID 36617552)
- [Sorafenib results in increased susceptibility to desloratadine] which results in decreased cellular metabolic process, in Hepatocytes, Cell Line, Tumor (PMID 36617552)
- ATG7 protein affects the reaction [Sorafenib results in increased cysteine-type endopeptidase activity involved in apoptotic process], in Liver, Cell Line, Tumor (PMID 21858812)
- Chloroquine promotes the reaction [Sorafenib results in increased cysteine-type endopeptidase activity involved in apoptotic process], in Liver, Cell Line, Tumor (PMID 21858812)
- [Chloroquine results in increased susceptibility to Sorafenib] promotes the reaction [Sorafenib results in increased cysteine-type endopeptidase activity involved in apoptotic process], in Liver, Cell Line, Tumor (PMID 21858812)
- Sorafenib results in increased cysteine-type endopeptidase activity involved in apoptotic process, in Liver, Cell Line, Tumor (PMID 21858812)
- Methionine promotes the reaction [[Sorafenib results in increased detection of oxidative stress] which results in increased abundance of Reactive Oxygen Species], in Hep G2 Cells (PMID 38367245)
- Sorafenib results in increased detection of oxidative stress, in Hep G2 Cells (PMID 38367245)
- [Sorafenib results in increased detection of oxidative stress] which results in increased abundance of Reactive Oxygen Species, in Hep G2 Cells (PMID 38367245)
- [PINK1 protein affects the reaction [Sorafenib results in increased establishment of protein localization to mitochondrion]] which affects the localization of PRKN protein, in Embryo, Mammalian, Fibroblasts (PMID 28673964)
- Sorafenib results in increased establishment of protein localization to mitochondrion, in HeLa Cells (PMID 28673964)
- [Sorafenib results in increased establishment of protein localization to mitochondrion] which affects the localization of PRKN protein, in HeLa Cells (PMID 28673964)
- Sorafenib results in decreased heart contraction, in Pluripotent Stem Cells, Myocytes, Cardiac (PMID 31533062)
- [Sorafenib co-treated with Methionine] results in decreased histone H3-K27 trimethylation, in Hep G2 Cells (PMID 38367245)
- [Sorafenib co-treated with Methionine] results in increased histone H3-K36 dimethylation, in Hep G2 Cells (PMID 38367245)
- [Sorafenib co-treated with Methionine] results in increased histone H3-K36 trimethylation, in Hep G2 Cells (PMID 38367245)
- liproxstatin-1 inhibits the reaction [[Sorafenib results in increased lipid oxidation] which results in increased abundance of Malondialdehyde], in Tongue, Cell Line, Tumor (PMID 40009568)
- Sorafenib results in increased lipid oxidation, in THP-1 Cells (PMID 33271325)
- Sorafenib results in increased lipid oxidation, in Tongue, Cell Line, Tumor (PMID 40009568)
- [Sorafenib results in increased lipid oxidation] which results in increased abundance of 4-hydroxy-2-nonenal, in THP-1 Cells (PMID 33271325)
- [Sorafenib results in increased lipid oxidation] which results in increased abundance of Malondialdehyde, in Tongue, Cell Line, Tumor (PMID 40009568)
- Sorafenib inhibits the reaction [Acids results in increased MAPK cascade], in Esophagus, Cell Line, Tumor (PMID 18840136)
- Sorafenib inhibits the reaction [Taurocholic Acid results in increased MAPK cascade], in Esophagus, Cell Line, Tumor (PMID 18840136)
- Sorafenib results in decreased MAPK cascade, in Liver, Cell Line, Tumor (PMID 17178882)
- Sorafenib results in decreased MAPK cascade, in Prostate, Cell Line, Tumor (PMID 20514392)
- Sorafenib results in decreased MAPK cascade, in Synovial Membrane, Cell Line, Tumor (PMID 19633425)
- Sorafenib results in decreased MAPK cascade, in Jurkat Cells (PMID 16109713)
- Sorafenib results in decreased mitochondrial electron transport, NADH to ubiquinone, in Hep G2 Cells, Mitochondria (PMID 29341879)
- Sorafenib results in decreased mitochondrial electron transport, ubiquinol to cytochrome c, in Hep G2 Cells, Mitochondria (PMID 29341879)
- Sorafenib results in increased mitochondrial fragmentation involved in apoptotic process, in Hep G2 Cells, Mitochondria (PMID 29341879)
- Sorafenib results in increased negative regulation of ATP biosynthetic process, in Hep G2 Cells (PMID 29341879)
- licochalcone A promotes the reaction [Sorafenib results in increased negative regulation of cell migration], in Hepatocytes, Cell Line, Tumor (PMID 30187994)
- Sorafenib promotes the reaction [licochalcone A results in increased negative regulation of cell migration], in Hepatocytes, Cell Line, Tumor (PMID 30187994)
- Sorafenib results in increased negative regulation of cell migration, in Hepatocytes, Cell Line, Tumor (PMID 30187994)
- Niclosamide analog promotes the reaction [Sorafenib results in increased negative regulation of cell population proliferation], in Liver, Cell Line, Tumor (PMID 28284560)
- Niclosamide promotes the reaction [Sorafenib results in increased negative regulation of cell population proliferation], in Liver, Cell Line, Tumor (PMID 28284560)
- Sorafenib results in increased negative regulation of cell population proliferation, in Liver, Cell Line, Tumor (PMID 28284560, 33838155)
- Sorafenib results in increased negative regulation of cell population proliferation, in Liver, Hepatocytes, Cell Line, Tumor (PMID 29849464)
- Sorafenib results in increased negative regulation of cell population proliferation, in Hep G2 Cells (PMID 32634519)
- Triclosan inhibits the reaction [Sorafenib results in increased negative regulation of cell population proliferation], in Liver, Hepatocytes, Cell Line, Tumor (PMID 29849464)
- perfluorobutyric acid promotes the reaction [Sorafenib results in increased negative regulation of cellular metabolic process], in Hepatocytes, Cell Line, Tumor (PMID 36251517)
- perfluorooctanoic acid promotes the reaction [Sorafenib results in increased negative regulation of cellular metabolic process], in Hepatocytes, Cell Line, Tumor (PMID 36251517)
- perfluorotetradecanoic acid promotes the reaction [Sorafenib results in increased negative regulation of cellular metabolic process], in Hep G2 Cells (PMID 36251517)
- Sorafenib results in increased negative regulation of cellular metabolic process, in Hepatocytes, Cell Line, Tumor (PMID 36251517)
- Arsenic Trioxide promotes the reaction [Sorafenib results in increased negative regulation of G0 to G1 transition], in Hepatocytes, Cell Line, Tumor (PMID 25416439)
- Sorafenib promotes the reaction [Arsenic Trioxide results in increased negative regulation of G0 to G1 transition], in Hepatocytes, Cell Line, Tumor (PMID 25416439)
- Sorafenib results in increased negative regulation of G0 to G1 transition, in Hepatocytes, Cell Line, Tumor (PMID 25416439)
- Sorafenib results in decreased negative regulation of mitotic cell cycle, in Hep G2 Cells (PMID 25489883)
- Sorafenib results in increased negative regulation of mitotic cell cycle, in Liver, Cell Line, Tumor (PMID 33838155)
- Arsenic Trioxide promotes the reaction [Sorafenib results in increased positive regulation of apoptotic process], in Hepatocytes, Cell Line, Tumor (PMID 25416439)
- Sorafenib promotes the reaction [Arsenic Trioxide results in increased positive regulation of apoptotic process], in Hepatocytes, Cell Line, Tumor (PMID 25416439)
- Sorafenib results in increased positive regulation of apoptotic process, in Hepatocytes, Cell Line, Tumor (PMID 25416439)
- Sorafenib results in increased positive regulation of apoptotic process, in Liver, Cell Line, Tumor (PMID 33838155)
- Arsenic Trioxide promotes the reaction [Sorafenib results in decreased positive regulation of cell population proliferation], in Hepatocytes, Cell Line, Tumor (PMID 25416439)
- perifosine promotes the reaction [Sorafenib results in decreased positive regulation of cell population proliferation], in Hepatocytes, Cell Line, Tumor (PMID 25416439)
- Sorafenib promotes the reaction [Arsenic Trioxide results in decreased positive regulation of cell population proliferation], in Hepatocytes, Cell Line, Tumor (PMID 25416439)
- Sorafenib results in decreased positive regulation of cell population proliferation, in Hepatocytes, Cell Line, Tumor (PMID 25416439)
- Sorafenib results in increased positive regulation of cytolysis, in Hep G2 Cells (PMID 29341879)
- Sorafenib results in decreased positive regulation of mitochondrial membrane potential, in Hep G2 Cells, Mitochondria (PMID 29341879)
- Sorafenib results in increased positive regulation of mitophagy, in Hep G2 Cells (PMID 29341879)
- Sorafenib results in increased positive regulation of organelle assembly, in Hep G2 Cells, Lysosomes (PMID 29341879)
- Sorafenib results in decreased positive regulation of protein import into nucleus, in Pluripotent Stem Cells, Cells, Cultured (PMID 24154490)
- Sorafenib results in increased positive regulation of release of cytochrome c from mitochondria, in Hep G2 Cells, Mitochondria (PMID 29341879)
- Sorafenib results in increased positive regulation of response to drug, in Liver, Cell Line, Tumor (PMID 28284560)
- [Sorafenib results in increased positive regulation of response to drug] which results in increased susceptibility to Niclosamide analog, in Liver, Cell Line, Tumor (PMID 28284560)
- Sorafenib results in increased positive regulation of superoxide anion generation, in Hep G2 Cells (PMID 29341879)
- ATG7 protein affects the reaction [Sorafenib results in increased protein lipidation], in Liver, Cell Line, Tumor (PMID 21858812)
- [Sorafenib co-treated with Chloroquine] results in increased protein lipidation, in Liver, Cell Line, Tumor (PMID 21858812)
- Sorafenib results in increased protein lipidation, in Liver, Cell Line, Tumor (PMID 21858812)
- ATG16L1 protein affects the reaction [SIRT3 protein promotes the reaction [RSL3 compound inhibits the reaction [[Sorafenib results in increased reactive oxygen species metabolic process] which results in increased abundance of Reactive Oxygen Species]]], in Tongue, Cell Line, Tumor (PMID 40009568)
- liproxstatin-1 inhibits the reaction [[Sorafenib results in increased reactive oxygen species metabolic process] which results in increased abundance of Reactive Oxygen Species], in Tongue, Cell Line, Tumor (PMID 40009568)
- SIRT3 protein promotes the reaction [RSL3 compound inhibits the reaction [[Sorafenib results in increased reactive oxygen species metabolic process] which results in increased abundance of Reactive Oxygen Species]], in Tongue, Cell Line, Tumor (PMID 40009568)
- Sorafenib results in increased reactive oxygen species metabolic process, in Tongue, Cell Line, Tumor (PMID 40009568)
- [Sorafenib results in increased reactive oxygen species metabolic process] which results in increased abundance of Reactive Oxygen Species, in Tongue, Cell Line, Tumor (PMID 40009568)
- BCL2L1 protein inhibits the reaction [Sorafenib affects regulation of mitochondrial membrane potential], in Lymphoid Tissue, Cell Line, Tumor (PMID 19366808)
- Sorafenib affects regulation of mitochondrial membrane potential, in U937 Cells (PMID 18200035)
- Sorafenib affects regulation of mitochondrial membrane potential, in Lymphoid Tissue, Cell Line, Tumor (PMID 19366808)
- Sorafenib affects regulation of mitochondrial membrane potential, in Prostate, Cell Line, Tumor (PMID 20473320)
- Sorafenib affects regulation of mitochondrial membrane potential, in Lymphocytes, Tumor Cells, Cultured (PMID 21293487)
- Sorafenib affects regulation of mitochondrial membrane potential, in HeLa Cells (PMID 28673964)
- [Sorafenib co-treated with TNFSF10 protein] affects regulation of mitochondrial membrane potential, in U937 Cells (PMID 17909059)
- Sorafenib results in decreased respiratory electron transport chain, in HeLa Cells (PMID 28673964)
- [licochalcone A results in increased response to antineoplastic agent] which results in increased susceptibility to Sorafenib, in Hepatocytes, Cell Line, Tumor (PMID 30187994)
- [licochalcone A results in increased response to antineoplastic agent] which results in increased susceptibility to Sorafenib, in Hepatocytes, Cell Line, Tumor, Heterografts (PMID 30187994)
- [Niclosamide analog results in increased response to antineoplastic agent] which results in increased susceptibility to Sorafenib, in Liver, Tumor Cells, Cultured (PMID 28284560)
- [ovatodiolide results in increased response to antineoplastic agent] which results in increased susceptibility to Sorafenib, in Liver, Hepatocytes, Cell Line, Tumor (PMID 29698666)
- Sorafenib results in increased response to antineoplastic agent, in Hepatocytes, Cell Line, Tumor (PMID 30187994)
- Sorafenib results in increased response to antineoplastic agent, in Hepatocytes, Cell Line, Tumor, Heterografts (PMID 30187994)
- [Sorafenib results in increased response to antineoplastic agent] which results in increased susceptibility to licochalcone A, in Hepatocytes, Cell Line, Tumor (PMID 30187994)
- [Sorafenib results in increased response to antineoplastic agent] which results in increased susceptibility to licochalcone A, in Hepatocytes, Cell Line, Tumor, Heterografts (PMID 30187994)
- [Triclosan results in decreased response to antineoplastic agent] which results in decreased susceptibility to Sorafenib, in Liver, Hepatocytes, Cell Line, Tumor (PMID 29849464)
- [Triclosan results in decreased response to antineoplastic agent] which results in decreased susceptibility to Sorafenib, in Liver, Hepatocytes, Tumor Cells, Cultured (PMID 29849464)
- Sorafenib results in increased response to oxidative stress, in Hep G2 Cells (PMID 19770576)
- Sorafenib results in decreased sarcomere organization, in Pluripotent Stem Cells, Myocytes, Cardiac (PMID 31533062)
- HOXD10 affects the reaction [[Sorafenib co-treated with Ropivacaine] affects wound healing, spreading of cells], in Hep G2 Cells (PMID 38197552)
- HOXD10 affects the reaction [[Sorafenib co-treated with Ropivacaine] affects wound healing, spreading of cells], in Hepatocytes, Cell Line, Tumor (PMID 38197552)
- MIR224 affects the reaction [[Sorafenib co-treated with Ropivacaine] affects wound healing, spreading of cells], in Hep G2 Cells (PMID 38197552)
- MIR224 affects the reaction [[Sorafenib co-treated with Ropivacaine] affects wound healing, spreading of cells], in Hepatocytes, Cell Line, Tumor (PMID 38197552)
- [Sorafenib co-treated with Ropivacaine] affects wound healing, spreading of cells, in Hep G2 Cells (PMID 38197552)
- [Sorafenib co-treated with Ropivacaine] affects wound healing, spreading of cells, in Hepatocytes, Cell Line, Tumor (PMID 38197552)
- [caryophyllene results in decreased xenobiotic detoxification by transmembrane export across the plasma membrane] which results in increased import of Sorafenib, in Liver, Cell Line, Tumor (PMID 30659321)
- [Diclofenac results in decreased xenobiotic detoxification by transmembrane export across the plasma membrane] which results in increased import of Sorafenib, in Liver, Cell Line, Tumor (PMID 30659321)
- [Verapamil results in decreased xenobiotic detoxification by transmembrane export across the plasma membrane] which results in increased import of Sorafenib, in Liver, Cell Line, Tumor (PMID 30659321)
- [Triclosan results in increased xenobiotic metabolic process] which results in increased metabolism of Sorafenib, in Liver, Hepatocytes, Cell Line, Tumor (PMID 29849464)
